Innate immune stimulation by LPS positively impacts T cell priming
Understanding how lipopolysaccharide impacts CD4 T cell immunity. Jeremy P. McAleer, et al. Crit Rev Immunol. ;28(4):281-299. PMC3549535, FIGURE 3

Innate immune stimulation by LPS positively impacts T cell priming. (A) LPS stimulation through TLR4 causes APCs to upregulate Ag-bearing MHC class II chains and costimulatory molecules, both of which push T cell clonal expansion and effector differentiation. In addition, activated APCs secrete cytokines that enhance T cell survival. The link between TNF and T cell survival is not known (dashed arrow), while IL-6 is thought to render effector CD4 T cells resistant to suppression by Tregs. Since only the TRIF pathway, not MyD88, participates in upregulation of the costimulatory molecules CD40, CD80, and CD86, this suggests LPS can use independent signaling pathways to drive T cell effector differentiation versus survival. In this context, TRIF-dependent responses may require direct contact between APCs and T cells while MyD88-dependent responses may not. The identity of the LPS-responsive cell types in vivo is unclear. (B) In order for naïve T cells to become effector or memory cells, they must overcome suppressive barriers that are intrinsic (GSK-3β) and extrinsic (Treg) to the starting population. LPS-derived signals render T cells resistant to suppression, allowing them to undergo full clonal expansion, effector differentiation, and survival. LPS-induced T cell survival is associated with their expression of Bcl-3 and Bcl-6.

Possible Homo sapiens genes, matched automatically to the figure's text: TLR4, APCS, CD80, CD86, MYD88, TNF
